Shuangling Fuzheng anticancer preparation
Mus musculus, Comparative Toxicogenomics Database, MeSH C531092

Shuangling Fuzheng anticancer preparation results in decreased expression of protein:
- Il2ra, Myc (PMID 18161930)
